cis-3-alkyl-4-alkyloxetan-2-one carboxy-lyase (cis-alkene-forming)
KEGG reaction R12257

## Equation
cis-3-Alkyl-4-alkyloxetan-2-one <=> cis-Alkene + CO2

## Compounds
CO2 (C00011, CO2)
cis-3-Alkyl-4-alkyloxetan-2-one (C21657, C3H2O2R2)
cis-Alkene (C22504)

## Substrate-product pairs
cis-3-Alkyl-4-alkyloxetan-2-one / cis-Alkene (RC03571)

## Enzymes
cis-3-alkyl-4-alkyloxetan-2-one decarboxylase (EC 4.1.1.114)

## Orthologs
cis-3-alkyl-4-acyloxetan-2-one decarboxylase (oleB, K22318)
cis-3-alkyl-4-acyloxetan-2-one decarboxylase / olefin beta-lactone synthetase (oleBC, K25044)
